Pathway: UMP biosynthesis via salvage pathway
Organism: Clostridium botulinum (strain Eklund 17B / Type B)

Class: Pyrimidine metabolism

Sub-pathway: UMP from uracil
Step 1 of 1: Uracil phosphoribosyltransferase, gene upp (CLL_A0487), UniProt B2TJY9, EC 2.4.2.9
  UMP + diphosphate = 5-phospho-alpha-D-ribose 1-diphosphate + uracil [RHEA:13017]
  Cofactors: Mg(2+)
  Regulation: Allosterically activated by GTP.
  Function: Catalyzes the conversion of uracil and 5-phospho-alpha-D-ribose 1-diphosphate (PRPP) to UMP and diphosphate.
  Evidence for the pathway: by sequence model
